(3S)-hydroxydecanedioyl-CoA (cpd40704) in ModelSEED biochemistry

formula C31H47N7O20P3S, charge -5; SMILES CC(C)(COP(=O)([O-])OP(=O)([O-])OC[C@H]1O[C@@H](n2cnc3c(N)ncnc32)[C@H](O)[C@@H]1OP(=O)([O-])[O-])[C@@H](O)C(=O)NCCC(=O)NCCSC(=O)C[C@@H](O)CCCCCCC(=O)[O-]; InChIKey HYEKPXJYCGYZEG-BBJTXHABSA-I

Synonyms: (3S)-3-hydroxydecanedioyl-CoA(5-); (S)-3-OH-decanedioyl-CoA(5-); 3'-phosphonatoadenosine 5'-{3-[(3R)-4-({3-[(2-{[(3S)-9-carboxylato-3-hydroxynonanoyl]sulfanyl}ethyl)amino]-3-oxopropyl}amino)-3-hydroxy-2,2-dimethyl-4-oxobutyl] diphosphate}

ChEBI 76348

Formed in:
- H2O + (2E)-decenedioyl-CoA <=> (3S)-hydroxydecanedioyl-CoA (rxn50941)
Consumed in:
- NAD + (3S)-hydroxydecanedioyl-CoA <=> NADH + H+ + 3-oxodecanedioyl-CoA (rxn50942)